7(1)-Hydroxychlorophyll a (cpd19421) in ModelSEED biochemistry

formula C55H72MgN4O6, charge 0, mass 908.0; SMILES C=Cc1c(C)c2[n]3c1=CC1=NC(=Cc4c(C)c5c([n]4[Mg]3)C(=C3N=C(C=2)[C@@H](C)[C@@H]3CCC(=O)OC/C=C(\C)CCC[C@H](C)CCC[C@H](C)CCCC(C)C)C(C(=O)OC)C5=O)C(CC)=C1CO; InChIKey AJKVQKOUBHTGRS-MKSFNABCSA-N

Synonyms: 7-Hydroxymethylchlorophyll a; 71-hydroxychlorophyll a; HMChl

KEGG C18151; MetaCyc CPD-7016

Formed in:
- NADP + Chlorophyll b <=> NADPH + O2 + 7(1)-Hydroxychlorophyll a (rxn30917)
- NADPH + O2 + Chlorophyll a => H2O + NADP + 7(1)-Hydroxychlorophyll a (rxn30918)
Consumed in:
- NAD + 7(1)-Hydroxychlorophyll a <=> NADH + H+ + Chlorophyll b (rxn15939, EC 1.1.1.294)
- NADP + 7(1)-Hydroxychlorophyll a <=> NADPH + H+ + Chlorophyll b (rxn15940, EC 1.1.1.294)
- 3 H+ + 2 Reducedferredoxin + 7(1)-Hydroxychlorophyll a <=> H2O + Chlorophyll a + 2 Oxidizedferredoxin (rxn15941, EC 1.17.7.2)
- 7(1)-Hydroxychlorophyll a + NAD-P-OR-NOP <=> H+ + Chlorophyll b + NADH-P-OR-NOP (rxn24369, EC 1.1.1.294)
- 3 H+ + 7(1)-Hydroxychlorophyll a + 2 Reduced-ferredoxins <=> H2O + Chlorophyll a + 2 Oxidized-ferredoxins (rxn24373, EC 1.17.7.2)